Compound: Ginkgolide J
KEGG compound C07604
Also called: BN 52024

Properties
- Formula: C20H24O10
- Exact mass: 424.1369
- Mol weight: 424.40

Classification
- Lipids > PR  Prenol lipids > PR01 Isoprenoids > PR0104 C20 isoprenoids (diterpenes) > PR010454 Ginkgolides and Bilobalides
- Phytochemical compounds > Terpenoids > Diterpenoids (C20) > Ginkgolides

Cross-references
- CAS: 107438-79-9
- PubChem: 9806
- ChEBI: 182397 5358
- LIPIDMAPS: LMPR0104540004
- KNApSAcK: C00035832
- J-GLOBAL: J881.923H
